Insights into glucosinolate accumulation and metabolic pathways in Isatis indigotica Fort.
Insights into glucosinolate accumulation and metabolic pathways in Isatis indigotica Fort. Tianyi Zhang, et al. BMC Plant Biol. 2022;22:78. PMC8862337, F2

The GSL metabolic pathway of I. indigotica. Numbers in brackets represent the numbers of genes homologous with Arabidopsis; Red, green and blue words or squares represent aliphatic, aromatic and indole GSL metabolism-related genes or products, respectively; Dashed lines indicate the predicted reaction or multiple-step reactions; BCAT: branched-chain amino acid aminotransferase; MAM: methylthioalkylmalate synthase; IPMI: isopropylmalate isomerase; IPMDH: isopropylmalate dehydrogenase; CYP: cytochrome P450 monooxygenase; GST: glutathione S-transferase; SUR: S-alkyl-thiohydroximate lyase; UGT: uridine 5′-diphospho-glucuronosyltransferase; ST: sulphotransferase; FMO: flavin-containing monooxygenase; AOP: alkenyl hydroxyalkyl producing; IGMT: indole glucosinolate O-methyltransferase; TGG: thioglucoside glucohydrolase; PEN2: penetration-resistance gene 2; BGLU: beta glucosidase; APS: adenosine 5′-phosphosulphate; APS: adenosine 5′-phosphosulphate; APK: APS kinase; GSH: glutathione; PAPS: 3′-phospho-adenosine-5′-phosphosulphate; PAP: 3′-phospho-adenosine 5′-phosphate

Possible Homo sapiens genes, matched automatically to the figure's text: BAK1
